Pathway figure: PPI network of DEG-encoding proteins in the comparison of T1_16 vs
Paper: Accurate Long-Read RNA Sequencing Analysis Reveals the Key Pathways and Candidate Genes under Drought Stress in the Seed Germination Stage in Faba Bean. Xin Wen, et al. Int J Mol Sci. 2024 Aug;25(16). PMC11354372, F3
Candidate Homo sapiens genes, from OCR of the figure and alias matching: UGT8, TRI-AAT9-1, KLK3, SH2B2, MAPK1, MAPK3, MAPK11, MAPK12, MAPK13, MAPK14, MAPK8, MAPK9, MAPK10, ACACA, BMS1, ACACB, MTR

Caption: PPI network of DEG-encoding proteins in the comparison of T1_16 vs. T2_16 and their metabolic pathways. (A) PPI network. (B) The metabolic pathway of proteins presented in (A). The proteins represented by the numbers and the corresponding DEGs are as follows: 2, 25, Aspartate aminotransferase (DN8046_c0_g1, DN9977_c0_g1); 3, 1,2-dihydroxy-3-keto-5-methylthiopentene dioxygenase 1 (DN39123_c0_g1); 4, 5′-methylthioadenosine S-adenosylhomocysteine nucleosidase (DN16838_c0_g1); 5, spermidine spermine synthase (DN10078_c0_g1); 14, Aspartokinase (DN3493_c0_g1); 15, 1-aminocyclopropane-1-carboxylate deaminase (DN14229_c0_g1); 16, D-cysteine desulfhydrase 2 (DN11736_c0_g1); 17, Methionine gamma-lyase (DN11885_c0_g1); 18, aspartokinase homoserine dehydrogenase (DN553_c0_g1); 19, pyridoxal-phosphate-dependent aminotransferase (DN14523_c0_g1); 20, 22, Malate dehydrogenase (DN3638_c0_g1, DN14639_c0_g1); 21, L-lactate dehydrogenase A (DN16771_c0_g1); 23, Adenosylhomocysteinase (DN6049_c0_g1); 24, SAM-binding methyltransferase (DN19559_c0_g1); 26, Homocysteine s-methyltransferase (DN14525_c0_g1); 28, cysteine synthase cystathionine beta-synthase (DN13237_c0_g1); 29, 5′-adenylylsulfate reductase (DN1076_c0_g1); 30, 3(2),5-bisphosphate nucleotidase HAL2 (DN13709_c0_g1); 31, 5′-adenylylsulfate reductase (DN9235_c0_g1); 32, Serine acetyltransferase (DN20415_c0_g1); 33, Sulfite reductase ferredoxin (DN1464_c0_g1); and 34, Serine acetyltransferase (DN19743_c0_g1). ABA-signaling-pathway-related elements include ABA receptors (DN34399_c0_g1, DN27766_c0_g1, DN21659_c0_g1, and DN24381_c0_g1), phosphatase 2c (DN8484_c0_g1), and SNF1-like protein kinase 2 (DN12095_c0_g1). The MPKK is encoded by DN25802_c0_g1. N-glycosylation proteins include Dolichol-phosphate mannosyltransferase (DN25373_c0_g1), Dolichyl-diphosphooligosaccharide-protein glycosyltransferase (DN15532_c0_g1, DN7882_c0_g1, DN1381_c0_g1, and DN1271_c0_g1), GDP-Man:Man(3)GlcNAc(2)-PP-Dol alpha-1,2-mannosyltransferase (DN9307_c0_g1), Mannosyl-oligosaccharide 1,2-alpha-mannosidase MNS3 (DN1742_c0_g1), and UDP-N-acetylglucosamine--dolichyl-phosphate N-acetylglucosaminephospho transferase (DN11712_c0_g1). The red and green numbers indicate that the DEGs are up-regulated or down-regulated, respectively. Abbreviations: ACC, 1-aminocyclopropane-1-carboxylic acid; APS, 5′-adenylylsulfate; DAPA, 7,8-diaminopelargonic acid; MTA, 5′-methylthioadenosine; MTR, methylthioribose. PAPS, 3′-phosphoadenosine-5′-phosphosulfate; SAH, S-adenosylhomocysteine; SAM, S-adenosyl-l-methionine
